RHEA:73335: tryptamine + beta-alanine + ATP = beta-alanyl-tryptamine + AMP + diphosphate + H(+)

Left side:
- tryptamine [tryptaminium]: CHEBI:57887; formula C10H13N2, charge 1; SMILES [NH3+]CCc1c[nH]c2ccccc12
- beta-alanine [β-alanine zwitterion]: CHEBI:57966; formula C3H7NO2, charge 0; SMILES [NH3+]CCC(=O)[O-]
- ATP [ATP(4−)]: CHEBI:30616; formula C10H12N5O13P3, charge -4; SMILES Nc1ncnc2c1ncn2[C@@H]1O[C@H](COP(=O)([O-])OP(=O)([O-])OP(=O)([O-])[O-])[C@@H](O)[C@H]1O
Right side:
- beta-alanyl-tryptamine [β-alanyl-tryptaminium]: CHEBI:192794; formula C13H18N3O, charge 1; SMILES [NH3+]CCC(=O)NCCc1c[nH]c2ccccc12
- AMP [adenosine 5'-monophosphate(2−)]: CHEBI:456215; formula C10H12N5O7P, charge -2; SMILES Nc1ncnc2c1ncn2[C@@H]1O[C@H](COP(=O)([O-])[O-])[C@@H](O)[C@H]1O
- diphosphate [diphosphate(3−)]: CHEBI:33019; formula HO7P2, charge -3; SMILES O=P([O-])([O-])OP(=O)([O-])O
- H(+) [hydron]: CHEBI:15378; formula H, charge 1; SMILES [H+]
Reaction SMILES (left to right): [NH3+]CCC1=CNC2=C1/C=C\C=C/2.[NH3+]CCC(=O)[O-].NC1=NC=NC2=C1N=CN2[C@@H]1O[C@H](COP(=O)([O-])OP(=O)([O-])OP(=O)([O-])[O-])[C@@H](O)[C@H]1O>>[NH3+]CCC(=O)NCCC1=CN/C2=C\C=C/C=C\12.NC1=NC=NC2=C1N=CN2[C@@H]1O[C@H](COP(=O)([O-])[O-])[C@@H](O)[C@H]1O.O=P([O-])([O-])OP(=O)([O-])O.[H+]
Status: approved, chemically balanced.
Comment: Multi-step reaction: RHEA:73339 + RHEA:73343 + RHEA:73347

Enzymes curated in Swiss-Prot (1 proteins, 1 organisms):
- Schistosoma mansoni (Blood fluke): NRPS, Beta-alanyl-bioamine nonribosomal peptide synthetase (A0A3Q0KR05; physiological direction left-to-right; experimental; PMID:35385687)

Literature: PMID:35385687
